FAP: Wnt
Organism: Homo sapiens
SIGNOR pathway: SIGNOR-FapWNT

The non-canonical WNT ligand, WNT5A, binds frizzled (FZD2) receptor, hence activating the histone methyltransferase SET domain bifurcated 1 (SETDB1). SETDB1 forms a complex with chromodomain helicase DNA-binding 7 (CHD7) and NEMO-like kinase (NLK) to inhibit the ability of PPARγ to transcriptionally activate its downstream metabolic target genes. On the other hand, the canonical WNT ligand, WNT10B, inhibits adipocyte differentiation by leading off β-catenin nuclear translocation.

Causal relations, from stimulus to outcome:
WNT10B (Protein Wnt-10b) up-regulates FZD1 by binding.
  Evidence (PMID 12055200; Homo sapiens): Inhibition of adipogenesis by wnt10b is likely mediated by wnt receptors, frizzled 1, 2, and/or 5, and co-receptors low density lipoprotein receptor-related proteins 5 and 6

WNT10B up-regulates the activity of LRP6 by binding.
  Evidence (PMID 15578921; Homo sapiens): Wnt proteins bind to the frizzled receptors and lrp5/6 co-receptors, and through stabilizing the critical mediator betBeta-catenin, initiate a complex signaling cascade that plays an important role in regulating cell proliferation and differentiation.

WNT10B up-regulates FZD2 by binding.
  Evidence (PMID 12055200; Homo sapiens): Inhibition of adipogenesis by wnt10b is likely mediated by wnt receptors, frizzled 1, 2, and/or 5, and co-receptors low density lipoprotein receptor-related proteins 5 and 7

WNT10B up-regulates CTNNB1 (indirect).
  Evidence (PMID 21872687; Homo sapiens): We show that knockdown of Beta-catenin completely prevents the inhibition of adipogenesis and stimulation of osteoblast differentiation by wnt6, wnt10a or wnt10b

WNT10B up-regulates the activity of FZD1 by binding.
  Evidence (PMID 19008118; Homo sapiens): In mesenchymal precursor cells, Wnt10b (and Wnt10a) binding to frizzled (FZD1)

WNT10B down-regulates Adipogenesis (phenotype) (indirect).
  Evidence (PMID 12055200; Homo sapiens): We have identified wnt10b as a potent inhibitor of adipogenesis that must be suppressed for preadipocytes to differentiate in vitro

SOX6 (Transcription factor SOX-6) destabilizes CTNNB1 by binding.
  Evidence (PMID 26893351; Homo sapiens, mesenchymal stem cell): In adipocytes, in addition to the direct regulation of PPARγ andC/EBP expression, we showed that SOX6 inhibitsWNT signaling by binding to β-catenin, potentially leading to its degradation

SOX6 increases the expression of MEST by transcriptional regulation (indirect).
  Evidence (PMID 26893351; Homo sapiens, mesenchymal stem cell): We found that SOX6 regulates adipogenesis in vertebrate species by activating adipogenic regulators including PPARγ, C/EBPα and MEST.

SOX6 down-regulates the activity of CTNNB1 by binding.
  Evidence (PMID 26893351; Mus musculus, 3T3-L1 cell): SOX6 interacts with β-catenin in adipocytes, suggesting an inhibition of WNT/β-catenin signaling, thereby promoting adipogenesis.

SOX6 increases the expression of PPARG by transcriptional regulation (indirect).
  Evidence (PMID 26893351; Homo sapiens, mesenchymal stem cell): We found that SOX6 regulates adipogenesis in vertebrate species by activating adipogenic regulators including PPARγ, C/EBPα and MEST

WNT5A (Protein Wnt-5a) up-regulates the activity of FZD2 by binding.
  Evidence (PMID 19008118; Homo sapiens): Perhaps through Wnt5a acting via FZD2, might also inhibit adipocyte differentiation.

WNT5A down-regulates the activity of GSK3B/Axin/APC (complex) (indirect).
  Evidence (PMID 21078818; Homo sapiens): We demonstrate here that prototype canonical wnt3a and noncanonical wnt5a ligands specifically trigger completely unrelated endogenous coreceptors-lrp5/6 and ror1/2, respectively-through a common mechanism that involves their wnt-dependent coupling to the frizzled (fzd) coreceptor and recruitment of shared components, including dishevelled (dvl), axin, and glycogen synthase kinase 3 (gsk3)

WNT5A up-regulates the activity of FZD4 by binding.
  Evidence (PMID 16602827; Homo sapiens): We show that in addition to its inhibitory function, Wnt5a can also activate beta-catenin signaling in the presence of the appropriate Frizzled receptor, Frizzled 4.

WNT5A down-regulates GSK3B/Axin/APC (complex) (indirect).
  Evidence (PMID 21078818; Homo sapiens): We demonstrate here that prototype canonical wnt3a and noncanonical wnt5a ligands specifically trigger completely unrelated endogenous coreceptors-lrp5/6 and ror1/2, respectively-through a common mechanism that involves their wnt-dependent coupling to the frizzled (fzd) coreceptor and recruitment of shared components, including dishevelled (dvl), axin, and glycogen synthase kinase 3 (gsk3).

WNT5A up-regulates the activity of LRP6 by binding.
  Evidence (PMID 15578921; Homo sapiens): Wnt proteins bind to the frizzled receptors and lrp5/6 co-receptors, and through stabilizing the critical mediator betBeta-catenin, initiate a complex signaling cascade that plays an important role in regulating cell proliferation and differentiation.

WNT5A down-regulates FZD2 by binding.
  Evidence (PMID 19910923; Homo sapiens): Fz2 was also required for the wnt3a-dependent accumulation of beta-catenin, and wnt5a competed with wnt3a for binding to fz2 in vitro and in intact cells, thereby inhibiting the beta-catenin pathway.Wnt5a Internalized fz2 probably with ror1 or ror2 through the clathrin-mediated route, whereas wnt5a competed with wnt3a for binding to fz2 to inhibit the beta-catenin pathway.
  Evidence (PMID 2808370; Homo sapiens): Fz2 was also required for the wnt3a-dependent accumulation of beta-catenin, and wnt5a competed with wnt3a for binding to fz2 in vitro and in intact cells, thereby inhibiting the beta-catenin pathway.

WNT5A up-regulates the activity of DVL1 (indirect).
  Evidence (PMID 21078818; Homo sapiens): Common mechanism that involves their wnt-dependent coupling to the frizzled (fzd) coreceptor and recruitment of shared components, including dishevelled (dvl), axin, and glycogen synthase kinase 3 (gsk3).

DVL1 (Segment polarity protein dishevelled homolog DVL-1) down-regulates the activity of GSK3B/Axin/APC (complex) by binding.
  Evidence (PMID 20837657; Homo sapiens): In canonical wnt signaling, dsh phosphorylation inhibits the apcaxingsk3 complex, leading to beta-catenin stabilization.
  Evidence (PMID 10196136; Chlorocebus aethiops, COS cell): We have recently found that Dvl-1 directly binds to Axin and that the binding of Dvl-1 to Axin does not affect the interaction of GSK-3beta with Axin. It is possible that the binding of Dvl to Axin induces the structural change of the Axin complex; therefore GSK-3beta does not effectively phosphorylate Axin. This is the first demostration showing that Dvl inhibits the function of GSK-3beta directly.

DVL1 up-regulates the activity of LRP6 by binding.
  Evidence (PMID 17569865; Homo sapiens): The scaffold protein dishevelled (dvl) is required for lrp6 phosphorylation and aggregation. We propose that wnts induce coclustering of receptors and dvl in lrp6-signalosomes, which in turn triggers lrp6 phosphorylation to promote axin recruitment and beta-catenin stabilization.

DVL1 up-regulates the activity of CTNNB1 by binding.
  Evidence (PMID 15735151; Homo sapiens): Activated DVL binds and inhibits the phosphorylation of beta-catenin by GSK3B, blocking beta-catenin degradation so that beta catenin accumulates and translocates to the nucleus, where it interacts with the t cell specific factor (tcf)/lymphoid enhancer binding factor 1 (lef-1) transcription factor and induces the transcription of target genes such as c-jun, c-myc, and cyclin d1.

LRP6 (Low-density lipoprotein receptor-related protein 6) up-regulates the activity of DVL1 by binding.
  Evidence (PMID 23209147; Homo sapiens): The Wnt–FZD–LRP5/6 trimeric complex recruits Dishevelled (DVL) and Axin through the intracellular domains of FZD and LRP5/6, resulting in inhibition of β-catenin phosphorylation and thus ensuing β-catenin stabilization.

LRP6 destabilizes GSK3B/Axin/APC (complex) by relocalization.
  Evidence (PMID 18632848; Homo sapiens, HEK-293 cell): The phosphorylation of lrp6 generates a docking site for axin and recruits it to the plasma membrane, where axin is inactivated and/or targeted for degradation by an unknown mechanism.

LRP6 down-regulates the activity of GSK3B/Axin/APC (complex) by binding.
  Evidence (PMID 19107203; Homo sapiens; PPPSPxS motif in LRP6/5 must be phosphorylated.): These observations demonstrate that phosphorylated lrp6/5 both recruits and directly inhibits gsk3beta using two distinct portions of its cytoplasmic sequence binding of wnts to the coreceptors frizzled and lrp6/5 leads to phosphorylation of pppspxs motifs in the lrp6/5 intracellular region and the inhibition of gsk3beta bound to the scaffold protein axin.These Observations demonstrate that phosphorylated lrp6/5 both recruits and directly inhibits gsk3beta using two distinct portions of its cytoplasmic sequence.

CTNNB1 (Catenin beta-1) down-regulates PPARG (indirect).
  Evidence (PMID 10937998; Homo sapiens, myoblast): Wnt-10b, is a molecular switch that governs adipogenesis. Wnt signaling maintains preadipocytes in an undifferentiated state through inhibition of the adipogenic transcription factors ccaat/enhancer binding protein alpha (c/ebpalpha) and peroxisome proliferator- activated receptor gamma (ppargamma).

CTNNB1 down-regulates the activity of PPARG by binding.
  Evidence (PMID 16847334; Mus musculus, corneal fibroblast cell line): Oncogenic beta-catenin resists proteasomal degradation by inhibiting PPARgamma activity, which requires its TCF/LEF binding domain

CTNNB1 up-regulates the activity of TCF7L2 by binding.
  Evidence (PMID 20492721; Homo sapiens): Hypophosphorylation of β-catenin and translocation into the nucleus leads to binding with members of the lymphoid-enhancer-binding factor/T-cell-specific transcription factor (LEF/TCF) family and activation of WNT target genesAs a member of LEF/TCF family, transcription factor 7 like 2 (Tcf7l2, formerly called Tcf4) is an important transcription factor triggering the downstream responsive genes of WNT signaling

PPARG (Peroxisome proliferator-activated receptor gamma) up-regulates Adipogenesis (phenotype) (indirect).
  Evidence (PMID 16150867; Mus musculus): Adipocyte differentiation is regulated largely through the actions of the peroxisome proliferator-activated receptor (PPAR) gamma nuclear receptor

PPARG represses the expression of CTNNB1 by transcriptional regulation (indirect).
  Evidence (PMID 20303941; Homo sapiens): The results from mammalian one-hybrid experiments showed that functional ppar gamma was necessary for ligand-dependent inhibition of beta-catenin transactivation.

FZD2 (Frizzled-2) down-regulates PPARG (indirect).
  Evidence (PMID 10937998; Homo sapiens, myoblast): Wnt signaling maintains preadipocytes in an undifferentiated state through inhibition of the adipogenic transcription factors ccaat/enhancer binding protein alpha (c/ebpalpha) and peroxisome proliferator- activated receptor gamma (ppargamma)

FZD2 up-regulates the activity of LRP6 by binding.
  Evidence (PMID 18077588; Homo sapiens): Here we show that both Fz and Dvl functions are critical for Wnt-induced Lrp6 phosphorylation through Fz-Lrp6 interaction.

FZD2 up-regulates the activity of DVL1 by binding.
  Evidence (PMID 23151663; Homo sapiens): Upon ligand binding, DVL proteins are recruited to Frizzled receptors at the plasma membrane and co-recruit cytoplasmic transducers, such as Axin, CK1 and GSK3 binding protein (GBP), presumably along with their partners, to promote ?-catenin-dependent signalling.

MEST (Mesoderm-specific transcript homolog protein) down-regulates the activity of LRP6 (indirect).
  Evidence (PMID 21375506; Homo sapiens): Mest/Peg1 inhibited maturation of LRP6 by controlling the glycosylation of LRP6. Knockdown of Mest/Peg1, which might enhance Wnt signalling, blocked adipogenic differentiation of 3T3-L1 cells

MEST down-regulates CTNNB1 by transcriptional regulation (indirect).
  Evidence (PMID 24827625; Homo sapiens): Our data demonstrate that Mest alleviated CCl4-induced collagen deposition in liver tissue and improved the condition of the liver in rats. Mest also significantly reduced the expression and distribution of β-catenin, α-SMA and Smad3 both in vivo and in vitro, in addition to the viability of HSCs in vitro.

FZD4 (Frizzled-4) up-regulates the activity of LRP6 by binding.
  Evidence (PMID 18077588; Homo sapiens): Here we show that both Fz and Dvl functions are critical for Wnt-induced Lrp6 phosphorylation through Fz-Lrp6 interaction.

FZD4 up-regulates the activity of DVL1 by binding.
  Evidence (PMID 27096005; Homo sapiens): Through study of FZD4 and its associated ligand Norrin, we report that a minimum of three residues distal to the KTXXXW motif in the C-terminal tail of Frizzled-4 are essential for DVL recruitment and robust Lef/Tcf-dependent transcriptional activation in response to Norrin.

FZD1 (Frizzled-1) up-regulates the activity of DVL1 by binding.
  Evidence (PMID 22944199; Homo sapiens): When canonical wnts bind to their respective fzd receptors, heterotrimeric g-proteins and dsh get activated and lead to the recruitment of axin to the fzd co-receptor lrp.

FZD1 down-regulates PPARG (indirect).
  Evidence (PMID 10937998; Homo sapiens, myoblast): Wnt signaling maintains preadipocytes in an undifferentiated state through inhibition of the adipogenic transcription factors ccaat/enhancer binding protein alpha (c/ebpalpha) and peroxisome proliferator- activated receptor gamma (ppargamma)

GSK3B/Axin/APC (complex: AXIN1, APC, GSK3B) down-regulates CTNNB1 by binding.
  Evidence (PMID 22083140; Homo sapiens): The role of apc is less clear, but it clearly binds to both b-catenin and axin, and could shuttle b-catenin from the plasma membrane and nucleus to the cytoplasmic axin complex.
  Evidence (PMID 9482734; Chlorocebus aethiops, COS-7 cell): Axin, a negative regulator of the Wnt signaling pathway, forms a complex with GSK-3beta and beta-catenin and promotes GSK-3beta-dependent phosphorylation of beta-catenin

GSK3B/Axin/APC (complex) down-regulates the activity of CTNNB1 by phosphorylation at Thr41 (GIHSGATtTAPSLSG), Ser37 (YLDSGIHsGATTTAP), Ser33 (QQQSYLDsGIHSGAT).
  Evidence (PMID 23151663; Homo sapiens): Beta-catenin phosphorylation in vivo is sequentially carried out by two distinct kinases, ckialfa and gsk-3. Ckialfa phosphorylation of s45 proceeds and is required for subsequent gsk-3 phosphorylation of t41, s37, and s33 one key substrate of gsk3 is the transcriptional co-activator beta catenin, whichis inactivated by gsk3 mediated phosphorylation and targeted for proteasomal degradation in unstimulated cells.
  Evidence (PMID 16293724; Homo sapiens, colonic cancer cell): Because phosphorylation of β-catenin by GSK-3β leads to its rapid ubiquitination and subsequent degradation in the proteosome, inactivation of GSK-3β is often a prerequisite for stimulating the accumulation, nuclear translocation, and functional activity of β-catenin
  Evidence (PMID 19303846; Homo sapiens, neuron, brain): GSK3β regulates β-catenin stability by phosphorylating serine and threonine residues (Ser33/37 and Thr41) important for targeting β-catenin for ubiquitin-dependent proteasomal degradation
  Evidence (PMID 11955436; Homo sapiens): Wnt regulation of beta-catenin degradation is essential for development and carcinogenesis. beta-catenin degradation is initiated upon amino-terminal serine/threonine phosphorylation, which is believed to be performed by glycogen synthase kinase-3 (GSK-3) in complex with tumor suppressor proteins Axin and adnomatous polyposis coli (APC).
  Evidence (PMID 11955436; in vitro): β-catenin degradation is initiated upon amino-terminal serine/threonine phosphorylation, which is believed to be performed by glycogen synthase kinase-3 (GSK-3) in complex with tumor suppressor proteins Axin and adnomatous polyposis coli (APC)
  Evidence (PMID 16293724; Homo sapiens, colonic cancer cell): This leads to the inactivation and release of glycogen synthase kinase 3beta from its complex with axin, thereby relieving the inhibitory phosphorylation of beta-catenin and activating its signaling pathway.

GSK3B/Axin/APC (complex) up-regulates the activity of LRP6 by phosphorylation at Ser1490 (AILNPPPsPATERSH).
  Evidence (PMID 16341017; Mus musculus, MEF cell): Glycogen synthase kinase 3 (gsk3), which is known for its inhibitory role in wnt through the promotion of beta-catenin phosphorylation and degradation, mediates the phosphorylation and activation of lrp6. We show that wnt induces sequential phosphorylation of lrp6 by gsk3 and casein kinase 1, and this dual phosphorylation promotes the engagement of lrp6 with the scaffolding protein axin.

TCF7L2 (Transcription factor 7-like 2) down-regulates the activity of Adipogenesis (phenotype) by transcriptional regulation (indirect).
  Evidence (PMID 20492721): These findings suggested that miR-210 could promote adipogenesis by repressing WNT signaling through targeting Tcf7l2.

Genes: APC, AXIN1, CTNNB1, DVL1, FZD1, FZD2, FZD4, GSK3B, LRP6, MEST, PPARG, SOX6, TCF7L2, WNT10B, WNT5A